Palmitic Acid
Paracyclopina nana, Comparative Toxicogenomics Database, MeSH D019308

Effects on cell and tissue processes:
- [2,2',4,4'-tetrabromodiphenyl ether affects fatty acid biosynthetic process] which affects the abundance of Palmitic Acid, in Body Regions (PMID 27825063)
